Pathway figure: Simplified schematic illustrates how the ERB mediates activation of PI3K/Akt and apoptotic pathway and thus protects the female myocardium in response to I/R
Paper: Estrogen receptor β mediates increased activation of PI3K/Akt signaling and improved myocardial function in female hearts following acute ischemia. Meijing Wang, et al. Am J Physiol Regul Integr Comp Physiol. 2009 Apr;296(4):R972-R978. PMC2698598, F6
Candidate Homo sapiens genes, from OCR of the figure and alias matching: MAPK10, AKT3, MAPK8, AKT2, PIK3R3, PIK3CG, PIK3CD, MAPK3, MAPK9, AKT1, BCL2, MAPK1, PIK3CB, ESR2, PIK3R6, PIK3R5, PIK3CA, PIK3R4

Caption: Simplified schematic illustrates how the ERβ mediates activation of PI3K/Akt and apoptotic pathway and thus protects the female myocardium in response to I/R. ERβ-regulated JNK and ERK1/2 signaling is also shown.
